lipopolysaccharide, Helicobacter pylori
Rattus norvegicus, Comparative Toxicogenomics Database, MeSH C442865

Lipopolysaccharide, Helicobacter pylori results in increased expression of protein:
- Il1b, Lep, Tnf (PMID 15024038)

Lipopolysaccharide, Helicobacter pylori results in increased secretion of protein:
- Gast (PMID 19208342)

Lipopolysaccharide, Helicobacter pylori results in increased expression of mRNA:
- Lep (PMID 15024038)

Interactions in context:
- [lipopolysaccharide, Helicobacter pylori co-treated with Aspirin] results in increased expression of GAST protein (PMID 15024038)
- lipopolysaccharide, Helicobacter pylori inhibits the reaction [Aspirin results in increased expression of IL1B protein] (PMID 15024038)
- [lipopolysaccharide, Helicobacter pylori co-treated with Aspirin] results in increased expression of LEP protein (PMID 15024038)
- lipopolysaccharide, Helicobacter pylori inhibits the reaction [Aspirin results in increased expression of TNF protein] (PMID 15024038)
